MEA1 (Homo sapiens): relations recorded in Comparative Toxicogenomics Database
This database curates links between chemicals and genes. Its gene-to-gene pairs are inferred by rule, often only because both genes are linked to the same chemical, so the cited papers may not show a direct effect.

MEA1 has its expression controlled by INS [PMID 28628672].
MEA1 is affected by 2-palmitoylglycerol [PMID 37199045]; 3-isobutyl-1-methyl-7H-xanthine [PMID 28628672]; Enterolactone [PMID 19167446]; Lactic Acid [PMID 30851411]; Resveratrol [PMID 23557933]; Vitamin E [PMID 19244175]; acrolein [PMID 32699268]; alpha-pinene [PMID 32699268]; aristolochic acid A [PMID 33212167]; atrazine [PMID 22378314]; bisphenol F [PMID 28628672]; copper(II) sulfate [PMID 19549813]; coumestrol [PMID 19167446]; dexamethasone [PMID 28628672]; disodium selenite [PMID 18175754]; doxorubicin [PMID 29803840]; indometacin [PMID 28628672]; methyl methanesulfonate [PMID 23649840]; ozone [PMID 32699268]; sunitinib [PMID 31533062]; volatile organic compound [PMID 32699268].